MNXR146620: RXN0-5291.c

Reaction: H(+) (MNXM1) + thiamine diphosphate (MNXM256) + ADP (MNXM40333) = adenosine thiamine triphosphate (MNXM737217) + phosphate (MNXM9)
Mass and charge balanced.
EC numbers: 2.7.7; 2.7.7.-

The same reaction in each source database:
- MetaCyc RXN0-5291: H+ + thiamine diphosphate + ADP <=> adenosine thiamine triphosphate + phosphate
- Rhea 35243: thiamine diphosphate + ADP + H(+) = adenosine thiamine triphosphate + phosphate
- ModelSEED rxn26301 (RXN0-5291.c): ADP + TPP = Phosphate + H+ + AThTP
